L-tryptophan biosynthesis in Chlamydia caviae (strain ATCC VR-813 / DSM 19441 / 03DC25 / GPIC) (Chlamydophila caviae)

Class: Amino-acid biosynthesis

Sub-pathway: L-tryptophan from chorismate
Step 2 of 5: Anthranilate phosphoribosyltransferase, gene trpD (CCA_00563), UniProt Q822W6, EC 2.4.2.18
  N-(5-phospho-beta-D-ribosyl)anthranilate + diphosphate = 5-phospho-alpha-D-ribose 1-diphosphate + anthranilate [RHEA:11768]
  Cofactors: Mg(2+)
  Function: Catalyzes the transfer of the phosphoribosyl group of 5-phosphorylribose-1-pyrophosphate (PRPP) to anthranilate to yield N-(5'-phosphoribosyl)-anthranilate (PRA).
  Evidence for the pathway: by sequence model
Step 3 of 5: N-(5'-phosphoribosyl)anthranilate isomerase, gene trpF (CCA_00565), UniProt Q822W4, EC 5.3.1.24
  N-(5-phospho-beta-D-ribosyl)anthranilate = 1-(2-carboxyphenylamino)-1-deoxy-D-ribulose 5-phosphate [RHEA:21540]
  Evidence for the pathway: by sequence model
Step 5 of 5: Tryptophan synthase alpha chain, gene trpA (CCA_00567), UniProt Q822W2, EC 4.2.1.20
  (1S,2R)-1-C-(indol-3-yl)glycerol 3-phosphate + L-serine = D-glyceraldehyde 3-phosphate + L-tryptophan + H2O [RHEA:10532]
  Evidence for the pathway: by sequence model
Step 5 of 5: Tryptophan synthase beta chain 1, gene trpB1 (CCA_00559), UniProt Q822W9, EC 4.2.1.20
  (1S,2R)-1-C-(indol-3-yl)glycerol 3-phosphate + L-serine = D-glyceraldehyde 3-phosphate + L-tryptophan + H2O [RHEA:10532]
  Cofactors: pyridoxal 5'-phosphate
  Function: The beta subunit is responsible for the synthesis of L-tryptophan from indole and L-serine.
Step 5 of 5: Tryptophan synthase beta chain 2, gene trpB2 (CCA_00566), UniProt Q822W3, EC 4.2.1.20
  (1S,2R)-1-C-(indol-3-yl)glycerol 3-phosphate + L-serine = D-glyceraldehyde 3-phosphate + L-tryptophan + H2O [RHEA:10532]
  Cofactors: pyridoxal 5'-phosphate
  Function: The beta subunit is responsible for the synthesis of L-tryptophan from indole and L-serine.
